Pathway figure: Novel dual inhibitors of PARP and HDAC induce intratumoral STING-mediated antitumor immunity in triple-negative breast cancer
Paper: Novel dual inhibitors of PARP and HDAC induce intratumoral STING-mediated antitumor immunity in triple-negative breast cancer. Qingyun Zhu, et al. Cell Death Dis. 2024 Jan;15(1). PMC10770036, F0
Automatic matches of the figure's words to Homo sapiens gene names (unchecked): CGAS, IRF3, TBK1, B2M, CXCL10, CCL5

Caption: Novel dual PARP and HDAC inhibitors induce BRCAness to restore synthetic lethality, activating tumoral IFN signaling via the cGAS–STING pathway and inducing cytokine production, promoting neoantigen generation and presentation to enhance the immune response
